SRT1 (SGD:S000004707)
Organism: Saccharomyces cerevisiae S288C
Type: Gene Ontology causal activity model

Annotated activities:
- SRT1 has ditrans,polycis-polyprenyl diphosphate synthase [(2E,6E)-farnesyl diphosphate specific] activity [direct assay: PMID 11442630]
- SRT1 acts in dolichyl monophosphate biosynthetic process [direct assay: PMID 25066056]
- SRT1 acts in glycoprotein biosynthetic process [mutant phenotype: PMID 11442630]
- SRT1 has prenyltransferase activity [direct assay: PMID 17345630]
Other statements:
- SRT1 (contributes to ditrans,polycis-polyprenyl diphosphate synthase [(2E,6E)-farnesyl diphosphate specific] activity) [direct assay: PMID 25066056]
- SRT1 (located in lipid droplet) [high throughput direct assay: PMID 24390141]
- SRT1 (part of dehydrodolichyl diphosphate synthase complex) [direct assay: PMID 25066056]